Organism: Acinetobacter baumannii (strain AB307-0294)

Sub-pathway: L-histidine from 5-phospho-alpha-D-ribose 1-diphosphate
Step 1 of 9: ATP phosphoribosyltransferase regulatory subunit, gene hisZ (ABBFA_002400), UniProt B7GWX1
  Location: Cytoplasm
  Function: Required for the first step of histidine biosynthesis. May allow the feedback regulation of ATP phosphoribosyltransferase activity by histidine.
  Evidence for the pathway: by sequence model
Step 4 of 9: 1-(5-phosphoribosyl)-5-[(5-phosphoribosylamino)methylideneamino] imidazole-4-carboxamide isomerase, gene hisA (ABBFA_000275), UniProt B7GVK1, EC 5.3.1.16
  1-(5-phospho-beta-D-ribosyl)-5-[(5-phospho-beta-D-ribosylamino)methylideneamino]imidazole-4-carboxamide = 5-[(5-phospho-1-deoxy-D-ribulos-1-ylimino)methylamino]-1-(5-phospho-beta-D-ribosyl)imidazole-4-carboxamide [RHEA:15469]
  Location: Cytoplasm
  Evidence for the pathway: by sequence model
Step 5 of 9: Imidazole glycerol phosphate synthase subunit HisF, gene hisF (ABBFA_000269), UniProt B7GVJ5, EC 4.3.2.10
  5-[(5-phospho-1-deoxy-D-ribulos-1-ylimino)methylamino]-1-(5-phospho-beta-D-ribosyl)imidazole-4-carboxamide + L-glutamine = D-erythro-1-(imidazol-4-yl)glycerol 3-phosphate + 5-amino-1-(5-phospho-beta-D-ribosyl)imidazole-4-carboxamide + L-glutamate + H(+) [RHEA:24793]
  Location: Cytoplasm
  Evidence for the pathway: by sequence model
Step 7 of 9: Histidinol-phosphate aminotransferase, gene hisC (ABBFA_002928), UniProt B7GZI3, EC 2.6.1.9
  L-histidinol phosphate + 2-oxoglutarate = 3-(imidazol-4-yl)-2-oxopropyl phosphate + L-glutamate [RHEA:23744]
  Cofactors: pyridoxal 5'-phosphate
  Evidence for the pathway: by sequence model

Pathway: L-histidine biosynthesis (amino-acid biosynthesis) in Acinetobacter baumannii (strain AB307-0294).
